MNXR110464: R06698

Reaction: Medermycin = Dihydrokalafungin
Not balanced or not checked.
Compounds:
- Medermycin (MNXM12223; chebi:31808), C24H27NO8, charge 0, SMILES C[C@H]1O[C@@H]2CC(=O)O[C@@H]2C2=C1C(=O)C1=C(C=CC([C@H]3C[C@@H](N(C)C)[C@H](O)[C@@H](C)O3)=C1O)C2=O
- Dihydrokalafungin (MNXM3977; chebi:31491), C16H14O6, charge 0, SMILES C[C@H]1O[C@H](CC(=O)O)CC2=C1C(=O)C1=C(C=CC=C1O)C2=O

The same reaction in each source database:
- KEGG R06698: Dihydrokalafungin <=> Medermycin
- ModelSEED rxn04530 (R06698): Dihydrokalafungin = H+ + Medermycin
